OR4C46 (olfactory receptor, family 4, subfamily C, member 46)
Signalling relations curated in SPIKE. Organism: Homo sapiens.

- Member of: Olfactory receptors-F4 (family)